EC 2.5.1.58: protein farnesyltransferase (BRENDA) (part 10 of 11)
Reaction: farnesyl diphosphate + protein-cysteine = S-farnesyl protein + diphosphate

Jennings, B.C.; Danowitz, A.M.; Wang, Y.C.; Gibbs, R.A.; Distefano, M.D.; Fierke, C.A. Analogs of farnesyl diphosphate alter CaaX substrate specificity and reactions rates of protein farnesyltransferase (2016), Bioorg. Med. Chem. Lett., 26, 1333-1336.
Organisms: Rattus norvegicus
Protein: Fnta (Q04631), Fntb (Q02293) (alpha-subunit and beta-subunit)
Natural substrates and products: (2E,6E)-farnesyl diphosphate + [protein]-L-cysteine -> S-(2E,6E)-farnesyl-[protein]-L-cysteine + diphosphate
Substrates and products: (2E,6E)-3,7-dimethyl-8-(prop-2-yn-1-yloxy)octa-2,6-dien-1-yl diphosphate + CCIQ -> ?; (2E,6E)-3,7-dimethyl-8-(prop-2-yn-1-yloxy)octa-2,6-dien-1-yl diphosphate + CGGDD -> ?; (2E,6E)-3,7-dimethyl-8-(prop-2-yn-1-yloxy)octa-2,6-dien-1-yl diphosphate + CSVL -> ?; (2E,6E)-3,7-dimethyl-8-(prop-2-yn-1-yloxy)octa-2,6-dien-1-yl diphosphate + CTIQ -> ?; (2E,6E)-3,7-dimethyl-8-(prop-2-yn-1-yloxy)octa-2,6-dien-1-yl diphosphate + CVIS -> ?; (2E,6E)-3,7-dimethyl-8-(prop-2-yn-1-yloxy)octa-2,6-dien-1-yl diphosphate + CVLL -> ?; (2E,6E)-3,7-dimethyl-8-(prop-2-yn-1-yloxy)octa-2,6-dien-1-yl diphosphate + CVLS -> ?; (2E,6E)-farnesyl diphosphate + CCIQ -> S-(2E,6E)-farnesyl-CCIQ + diphosphate; (2E,6E)-farnesyl diphosphate + CGGDD -> S-(2E,6E)-farnesyl-CGGDD + diphosphate; (2E,6E)-farnesyl diphosphate + CSVL -> S-(2E,6E)-farnesyl-CSVL + diphosphate; (2E,6E)-farnesyl diphosphate + CTIQ -> S-(2E,6E)-farnesyl-CTIQ + diphosphate; (2E,6E)-farnesyl diphosphate + CVIS -> S-(2E,6E)-farnesyl-CVIS + diphosphate; (2E,6E)-farnesyl diphosphate + CVLL -> S-(2E,6E)-farnesyl-CVLL + diphosphate; (2E,6E)-farnesyl diphosphate + CVLS -> S-(2E,6E)-farnesyl-CVLS + diphosphate; (2E,6E,10E)-3,7,11-trimethyl-12-(prop-2-yn-1-yloxy)dodeca-2,6,10-trien-1-yl diphosphate + CCIQ -> ?; (2E,6E,10E)-3,7,11-trimethyl-12-(prop-2-yn-1-yloxy)dodeca-2,6,10-trien-1-yl diphosphate + CGGDD -> ?; (2E,6E,10E)-3,7,11-trimethyl-12-(prop-2-yn-1-yloxy)dodeca-2,6,10-trien-1-yl diphosphate + CSVL -> ?; (2E,6E,10E)-3,7,11-trimethyl-12-(prop-2-yn-1-yloxy)dodeca-2,6,10-trien-1-yl diphosphate + CTIQ -> ?; (2E,6E,10E)-3,7,11-trimethyl-12-(prop-2-yn-1-yloxy)dodeca-2,6,10-trien-1-yl diphosphate + CVIS -> ?; (2E,6E,10E)-3,7,11-trimethyl-12-(prop-2-yn-1-yloxy)dodeca-2,6,10-trien-1-yl diphosphate + CVLL -> ?; (2E,6E,10E)-3,7,11-trimethyl-12-(prop-2-yn-1-yloxy)dodeca-2,6,10-trien-1-yl diphosphate + CVLS -> ?; (2E,6Z)-3,11-dimethyl-7-(prop-2-yn-1-yl)dodeca-2,6,10-trien-1-yl diphosphate + CCIQ -> ?; (2E,6Z)-3,11-dimethyl-7-(prop-2-yn-1-yl)dodeca-2,6,10-trien-1-yl diphosphate + CGGDD -> ?; (2E,6Z)-3,11-dimethyl-7-(prop-2-yn-1-yl)dodeca-2,6,10-trien-1-yl diphosphate + CSVL -> ?; (2E,6Z)-3,11-dimethyl-7-(prop-2-yn-1-yl)dodeca-2,6,10-trien-1-yl diphosphate + CTIQ -> ?; (2E,6Z)-3,11-dimethyl-7-(prop-2-yn-1-yl)dodeca-2,6,10-trien-1-yl diphosphate + CVIS -> ?; (2E,6Z)-3,11-dimethyl-7-(prop-2-yn-1-yl)dodeca-2,6,10-trien-1-yl diphosphate + CVLL -> ?; (2E,6Z)-3,11-dimethyl-7-(prop-2-yn-1-yl)dodeca-2,6,10-trien-1-yl diphosphate + CVLS -> ?; (2E,6Z)-7-(but-3-yn-1-yl)-3,11-dimethyldodeca-2,6,10-trien-1-yl diphosphate + CCIQ -> ?; (2E,6Z)-7-(but-3-yn-1-yl)-3,11-dimethyldodeca-2,6,10-trien-1-yl diphosphate + CGGDD -> ?; (2E,6Z)-7-(but-3-yn-1-yl)-3,11-dimethyldodeca-2,6,10-trien-1-yl diphosphate + CSVL -> ?; (2E,6Z)-7-(but-3-yn-1-yl)-3,11-dimethyldodeca-2,6,10-trien-1-yl diphosphate + CTIQ -> ?; (2E,6Z)-7-(but-3-yn-1-yl)-3,11-dimethyldodeca-2,6,10-trien-1-yl diphosphate + CVIS -> ?; (2E,6Z)-7-(but-3-yn-1-yl)-3,11-dimethyldodeca-2,6,10-trien-1-yl diphosphate + CVLL -> ?; (2E,6Z)-7-(but-3-yn-1-yl)-3,11-dimethyldodeca-2,6,10-trien-1-yl diphosphate + CVLS -> ?; analogues of farnesyl diphosphate alter CaaX substrate specificity and reactions rates of protein farnesyltransferase, reactivity of four alkyne-containing analogs of farnesyl diphosphate with purified protein farnesyltransferase and a small library of dansylated peptides using an in vitro continuous spectrofluorimetric assay, overview. Activity with CGGDD, CVLL, and CSVL peptides is low with farnesyl diphosphate as well as with its analogues
kcat/KM: 0.1 mM-1 s-1 for CCIQ (below, with (2E,6Z)-3,11-dimethyl-7-(prop-2-yn-1-yl)dodeca-2,6,10-trien-1-yl diphosphate, pH and temperature not specified in the publication); 0.1 mM-1 s-1 for CTIQ (below, with (2E,6Z)-3,11-dimethyl-7-(prop-2-yn-1-yl)dodeca-2,6,10-trien-1-yl diphosphate, pH and temperature not specified in the publication); 0.1 mM-1 s-1 for CCIQ (below, with (2E,6Z)-7-(but-3-yn-1-yl)-3,11-dimethyldodeca-2,6,10-trien-1-yl diphosphate, pH and temperature not specified in the publication); 1.6 mM-1 s-1 for CVLS (with (2E,6E,10E)-3,7,11-trimethyl-12-(prop-2-yn-1-yloxy)dodeca-2,6,10-trien-1-yl diphosphate, pH and temperature not specified in the publication); 1.8 mM-1 s-1 for CTIQ (with (2E,6E,10E)-3,7,11-trimethyl-12-(prop-2-yn-1-yloxy)dodeca-2,6,10-trien-1-yl diphosphate, pH and temperature not specified in the publication); 2 mM-1 s-1 for CVLS (with (2E,6Z)-7-(but-3-yn-1-yl)-3,11-dimethyldodeca-2,6,10-trien-1-yl diphosphate, pH and temperature not specified in the publication); 4 mM-1 s-1 for CCIQ (with (2E,6E,10E)-3,7,11-trimethyl-12-(prop-2-yn-1-yloxy)dodeca-2,6,10-trien-1-yl diphosphate, pH and temperature not specified in the publication); 4.9 mM-1 s-1 for CTIQ (with farnesyl diphosphate, pH and temperature not specified in the publication); 6.6 mM-1 s-1 for CCIQ (with farnesyl diphosphate, pH and temperature not specified in the publication); 10.8 mM-1 s-1 for CVIS (with (2E,6E,10E)-3,7,11-trimethyl-12-(prop-2-yn-1-yloxy)dodeca-2,6,10-trien-1-yl diphosphate, pH and temperature not specified in the publication); 12.1 mM-1 s-1 for CTIQ (with (2E,6Z)-7-(but-3-yn-1-yl)-3,11-dimethyldodeca-2,6,10-trien-1-yl diphosphate, pH and temperature not specified in the publication); 19 mM-1 s-1 for CVLS (with (2E,6Z)-3,11-dimethyl-7-(prop-2-yn-1-yl)dodeca-2,6,10-trien-1-yl diphosphate, pH and temperature not specified in the publication); 24 mM-1 s-1 for CVLS (with (2E,6E)-3,7-dimethyl-8-(prop-2-yn-1-yloxy)octa-2,6-dien-1-yl diphosphate, pH and temperature not specified in the publication); 24 mM-1 s-1 for CVIS (with (2E,6E)-3,7-dimethyl-8-(prop-2-yn-1-yloxy)octa-2,6-dien-1-yl diphosphate, pH and temperature not specified in the publication); 28 mM-1 s-1 for CTIQ (with (2E,6E)-3,7-dimethyl-8-(prop-2-yn-1-yloxy)octa-2,6-dien-1-yl diphosphate, pH and temperature not specified in the publication); 32 mM-1 s-1 for CCIQ (with (2E,6E)-3,7-dimethyl-8-(prop-2-yn-1-yloxy)octa-2,6-dien-1-yl diphosphate, pH and temperature not specified in the publication); 41 mM-1 s-1 for CVIS (with (2E,6Z)-3,11-dimethyl-7-(prop-2-yn-1-yl)dodeca-2,6,10-trien-1-yl diphosphate, pH and temperature not specified in the publication); 41 mM-1 s-1 for CVIS (with (2E,6Z)-7-(but-3-yn-1-yl)-3,11-dimethyldodeca-2,6,10-trien-1-yl diphosphate, pH and temperature not specified in the publication); 47 mM-1 s-1 for CVLS (with farnesyl diphosphate, pH and temperature not specified in the publication); 59 mM-1 s-1 for CVIS (with farnesyl diphosphate, pH and temperature not specified in the publication)

Shen, M.; Pan, P.; Li, Y.; Li, D.; Yu, H.; Hou, T. Farnesyltransferase and geranylgeranyltransferase I: structures, mechanism, inhibitors and molecular modeling (2015), Drug Discov. Today, 20, 267-276.
Organisms: Homo sapiens, Rattus norvegicus
Protein: FNTA (P49354), FNTB (P49356) (FNTA (P49354): alpha-subunit; FNTB (P49356): beta-subunit) [Homo sapiens]; Fntb (Q02293), Fnta (Q04631) (Fntb (Q02293): beta-subunit; Fnta (Q04631): alpha-subunit) [Rattus norvegicus]
Natural substrates and products: (2E,6E)-farnesyl diphosphate + (protein)-L-cysteine -> S-(2E,6E)-farnesyl protein + diphosphate [Homo sapiens]; (2E,6E)-farnesyl diphosphate + [H Ras]-L-cysteine -> S-(2E,6E)-farnesyl-[H Ras]-L-cysteine + diphosphate [Rattus norvegicus, Homo sapiens]; (2E,6E)-farnesyl diphosphate + [K Ras]-L-cysteine -> S-(2E,6E)-farnesyl-[K Ras]-L-cysteine + diphosphate [Rattus norvegicus, Homo sapiens]; (2E,6E)-farnesyl diphosphate + [N Ras]-L-cysteine -> S-(2E,6E)-farnesyl-[N Ras]-L-cysteine + diphosphate [Rattus norvegicus, Homo sapiens]; (2E,6E)-farnesyl diphosphate + [protein]-L-cysteine -> S-(2E,6E)-farnesyl-[protein]-L-cysteine + diphosphate [Rattus norvegicus, Homo sapiens]; (2E,6E)-farnesyl diphosphate + [Rho]-L-cysteine -> S-(2E,6E)-farnesyl-[Rho]-L-cysteine + diphosphate [Rattus norvegicus, Homo sapiens]
Substrates and products: (2E,6E)-farnesyl diphosphate + K Ras-cysteine -> S-(2E,6E)-farnesyl-[K Ras]-L-cysteine + diphosphate [Rattus norvegicus]; FTase-I can transfer isoprenoids to intracellular proteins that contain CAAX motifs. The isoprenoid groups can be selectively recognized by GGTase-I. The 15-carbon isoprenoid geranylgeranyl from its donor farnesyldiphosphate (FPP) is specific to FTase-I. Residues Lysalpha164, Hisbeta248, Argbeta291 and Tyrbeta300 in FTase can form hydrogen bonds with farnesyl diphosphate. When FTase is inhibited by a FTI, N-Ras and K-Ras can be alternatively prenylated by GGTase-I, EC 2.5.1.59, but H-Ras cannot [Rattus norvegicus, Homo sapiens]
Metals and ions: Mg2+ (required) [Homo sapiens]; Zn2+ (required) [Homo sapiens]; Zn2+ (required, binding and coordination structure, coordinated by residues Aspbeta297, Cysbeta299 and Hisbeta362 in FTase , overview) [Rattus norvegicus]; Zn2+ (required, binding and coordination structure, overview) [Rattus norvegicus]
Inhibitors (-): 4-[2-[4-(3-chlorophenyl)-3-oxopiperazin-1-yl]-2-(1H-imidazol-5-yl)ethyl]benzonitrile (binds into the CAAX peptide site and competes with the CAAX substrate of FTase; binds into the CAAX peptide site and competes with the CAAX substrate of FTase) [Homo sapiens]; BMS-214662 (bind into the CAAX peptide site and compete with the CAAX substrate of FTase; bind into the CAAX peptide site and compete with the CAAX substrate of FTase) [Homo sapiens]; lonafarnib (active in Ras-dependent and -independent malignant tumors; active in Ras-dependent and -independent malignant tumors) [Homo sapiens]; methyl (2S)-2-([(2S)-2-[(2-[[(2R)-2-amino-3-sulfanylpropyl]amino]-3-methylpentyl)oxy]-3-phenylpropanoyl]amino)-4-(methylsulfonyl)butanoate (a selective peptidomimetic enzme inhibitor) [Homo sapiens]; inhibition mechanisms for FTase and GGTase-I, EC 2.5.1.59, are different. Two classes of FTase enzyme inhibitors, bisubstrate imidazole-containing derivatives linked by an acidic substituent and a peptidyl chain and peptidomimetic molecules, which can be divided into two groups, namely thiol and non-thiol compounds. Molecular modeling studies of FTase and protein-inhibitor interactions, overview; inhibition mechanisms for FTase and GGTase-I, EC 2.5.1.59, are different. Two classes of FTase enzyme inhibitors, bisubstrate imidazole-containing derivatives linked by an acidic substituent and a peptidyl chain and peptidomimetic molecules, which can be divided into two groups, namely thiol and non-thiol compounds. Molecular modeling studies of FTase and protein-inhibitor interactions, overview [Homo sapiens]; R115777 [Homo sapiens]; tipifarnib [Homo sapiens]
IC50: 0.00024 mM for methyl (2S)-2-([(2S)-2-[(2-[[(2R)-2-amino-3-sulfanylpropyl]amino]-3-methylpentyl)oxy]-3-phenylpropanoyl]amino)-4-(methylsulfonyl)butanoate (pH and temperature not specified in the publication) [Homo sapiens]
Function: malfunction (combined FTase/GGTase-I deficiency significantly reduces K-Ras-induced lung tumors and improves survival without obvious pulmonary toxicity) [Rattus norvegicus]; malfunction (combined FTase/GGTase-I deficiency significantly reduces K-Ras-induced lung tumors and improves survival without obvious pulmonary toxicity. Enzyme deficiency is involved in progeria, also known as Hutchinson-Gilford progeria syndrome, a fatal and rare genetic disease caused by the mutation of the LMNA gene) [Homo sapiens]; FTase and GGTase-I recognize the same CAAX sequence motif in a protein substrate and catalyze the attachment of farnesyl and geranygeranyl groups to the protein, respectively. The X is the key residue that determines the farnesylation or geranylgeranylation of the CAAX-containing protein. When X is serine, methionine or glutamine the protein substrate is preferentially activated by FTase, but when X is leucine or phenylalanine the protein substrate is preferentially activated by GGTase-I [Rattus norvegicus, Homo sapiens]; physiological function (FTase catalyzes farnesyl isoprenoid linked to the cysteine residue of the CAAX protein through a thioether linkage, which will enhance the hydrophobicity of the CAAX protein. Meanwhile, the formed CAAX-protein-isoprenoid complex is attached to the endoplasmic reticulum surface) [Rattus norvegicus]; physiological function (FTase catalyzes farnesyl isoprenoid linked to the cysteine residue of the CAAX protein through a thioether linkage, which will enhance the hydrophobicity of the CAAX protein. Meanwhile, the formed CAAX-protein-isoprenoid complex is attached to the endoplasmic reticulum surface. FTase is involvedin hematologic malignancies due via prenylation of Ras. The enzyme is also important in the pathological process of neurological diseases, such as neuroinflammatory disease and Parkinson's disease) [Homo sapiens]
Application: pharmacology (the enzyme is a promising therapeutic target for the treatment of various Ras-induced cancers and several other kinds of diseases) [Homo sapiens]
Names used: farnesyltransferase [Rattus norvegicus, Homo sapiens]; FTase [Rattus norvegicus, Homo sapiens]

Bosc, D.; Mouray, E.; Cojean, S.; Franco, C.H.; Loiseau, P.M.; Freitas-Junior, L.H.; Moraes, C.B.; Grellier, P.; Dubois, J. Highly improved antiparasitic activity after introduction of an N-benzylimidazole moiety on protein farnesyltransferase inhibitors (2016), Eur. J. Med. Chem., 109, 173-186.
Organisms: Homo sapiens, Trypanosoma brucei
Natural substrates and products: (2E,6E)-farnesyl diphosphate + [protein]-L-cysteine -> S-(2E,6E)-farnesyl-[protein]-L-cysteine + diphosphate [Homo sapiens, Trypanosoma brucei]
Metals and ions: Mg2+ (required) [Homo sapiens, Trypanosoma brucei]; Zn2+ (required) [Homo sapiens, Trypanosoma brucei]
Inhibitors (-): 3-(4-chlorophenyl)-4-cyano-5-(propan-2-ylsulfanyl)thiophene-2-carboxylic acid [Homo sapiens, Trypanosoma brucei]; 3-(4-chlorophenyl)-4-ethynyl-5-(2l5-triaz-1-en-2-yn-1-yl)thiophene-2-carboxylic acid [Homo sapiens, Trypanosoma brucei]; 3-(4-chlorophenyl)-4-ethynyl-5-[(1H-imidazol-4-ylacetyl)amino]thiophene-2-carboxylic acid [Homo sapiens, Trypanosoma brucei]; 3-(4-chlorophenyl)-5-([[1-(4-cyanobenzyl)-1H-imidazol-4-yl]methyl][[1-(4-cyanobenzyl)-1H-imidazol-5-yl]methyl]amino)-4-ethynylthiophene-2-carboxylic acid [Homo sapiens, Trypanosoma brucei]; 4-ethynyl-5-([[1-(4-nitrobenzyl)-1H-imidazol-5-yl]methyl]amino)-3-phenylthiophene-2-carboxylic acid [Homo sapiens, Trypanosoma brucei]; 4-[[4-([[4-(4-chlorophenyl)-3-ethynylthiophen-2-yl]amino]methyl)-1H-imidazol-1-yl]methyl]benzonitrile [Homo sapiens, Trypanosoma brucei]; 5-([[1-(4-cyanobenzyl)-1H-imidazol-5-yl]methyl]amino)-4-ethynyl-3-phenylthiophene-2-carboxylic acid [Homo sapiens, Trypanosoma brucei]; 5-[(tert-butoxycarbonyl)[[1-(4-cyanobenzyl)-1H-imidazol-5-yl]methyl]amino]-3-(4-chlorophenyl)-4-ethynylthiophene-2-carboxylic acid [Homo sapiens, Trypanosoma brucei]; 5-[(tert-butoxycarbonyl)[[1-(4-nitrobenzyl)-1H-imidazol-4-yl]methyl]amino]-3-(4-chlorophenyl)-4-ethynylthiophene-2-carboxylic acid [Homo sapiens, Trypanosoma brucei]; 5-[(tert-butoxycarbonyl)[[1-(4-nitrobenzyl)-1H-imidazol-5-yl]methyl]amino]-3-(4-chlorophenyl)-4-ethynylthiophene-2-carboxylic acid [Homo sapiens, Trypanosoma brucei]; ethyl 3-(4-chlorophenyl)-4-cyano-5-(propan-2-ylsulfanyl)thiophene-2-carboxylate [Homo sapiens, Trypanosoma brucei]; ethyl 3-(4-chlorophenyl)-4-ethynyl-5-(2l5-triaz-1-en-2-yn-1-yl)thiophene-2-carboxylate [Homo sapiens, Trypanosoma brucei]; ethyl 3-(4-chlorophenyl)-4-ethynyl-5-[(1H-imidazol-4-ylacetyl)amino]thiophene-2-carboxylate [Homo sapiens, Trypanosoma brucei]; ethyl 3-(4-chlorophenyl)-5-([[1-(4-cyanobenzyl)-1H-imidazol-4-yl]methyl]amino)-4-ethynylthiophene-2-carboxylate [Homo sapiens]; ethyl 3-(4-chlorophenyl)-5-([[1-(4-cyanobenzyl)-1H-imidazol-4-yl]methyl][[1-(4-cyanobenzyl)-1H-imidazol-5-yl]methyl]amino)-4-ethynylthiophene-2-carboxylate [Homo sapiens, Trypanosoma brucei]; ethyl 4-ethynyl-5-([[1-(4-nitrobenzyl)-1H-imidazol-5-yl]methyl]amino)-3-phenylthiophene-2-carboxylate [Homo sapiens, Trypanosoma brucei]; ethyl 5-([[1-(4-cyanobenzyl)-1H-imidazol-5-yl]methyl]amino)-4-ethynyl-3-phenylthiophene-2-carboxylate [Homo sapiens, Trypanosoma brucei]; ethyl 5-[(tert-butoxycarbonyl)[[1-(4-cyanobenzyl)-1H-imidazol-5-yl]methyl]amino]-3-(4-chlorophenyl)-4-ethynylthiophene-2-carboxylate [Homo sapiens]; ethyl 5-[(tert-butoxycarbonyl)[[1-(4-nitrobenzyl)-1H-imidazol-4-yl]methyl]amino]-3-(4-chlorophenyl)-4-ethynylthiophene-2-carboxylate [Homo sapiens]; ethyl 5-[(tert-butoxycarbonyl)[[1-(4-nitrobenzyl)-1H-imidazol-5-yl]methyl]amino]-3-(4-chlorophenyl)-4-ethynylthiophene-2-carboxylate [Homo sapiens, Trypanosoma brucei]; methyl N-([5-[(tert-butoxycarbonyl)[[1-(4-cyanobenzyl)-1H-imidazol-5-yl]methyl]amino]-3-(4-chlorophenyl)-4-ethynylthiophen-2-yl]carbonyl)-L-methioninate [Homo sapiens]; methyl N-[[3-(4-chlorophenyl)-4-ethynyl-5-(2l5-triaz-1-en-2-yn-1-yl)thiophen-2-yl]carbonyl]-L-methioninate [Homo sapiens, Trypanosoma brucei]; methyl N-[[5-([[1-(4-cyanobenzyl)-1H-imidazol-5-yl]methyl]amino)-4-ethynyl-3-phenylthiophen-2-yl]carbonyl]-L-methioninate [Homo sapiens, Trypanosoma brucei]; introduction of an N-benzylimidazole moiety on protein farnesyltransferase inhibitors highly improves their antiparasitic activity against parasite cell proliferation, e.g. of Plasmodium falciparum, Leishmania donovani, Trypanosoma cruzi, and Trypanosoma brucei, overview. Generally compounds of the arylthiophene series are not very active on Plasmodium falciparum. No inhibition by ethyl 3-(4-chlorophenyl)-4-cyano-5-(propan-2-ylsulfanyl)thiophene-2-carboxylate and methyl N-[[3-(4-chlorophenyl)-4-cyano-5-(propan-2-ylsulfanyl)thiophen-2-yl]carbonyl]-L-methioninate [Homo sapiens]; introduction of an N-benzylimidazole moiety on protein farnesyltransferase inhibitors highly improves their antiparasitic activity against parasite cell proliferation, e.g. of Plasmodium falciparum, Leishmania donovani, Trypanosoma cruzi, and Trypanosoma brucei, overview. Generally compounds of the arylthiophene series are not very active on Plasmodium falciparum. No inhibition by ethyl 3-(4-chlorophenyl)-4-cyano-5-(propan-2-ylsulfanyl)thiophene-2-carboxylate, methyl N-[[3-(4-chlorophenyl)-4-cyano-5-(propan-2-ylsulfanyl)thiophen-2-yl]carbonyl]-L-methioninate, ethyl 3-(4-chlorophenyl)-5-([[1-(4-cyanobenzyl)-1H-imidazol-4-yl]methyl]amino)-4-ethynylthiophene-2-carboxylate, ethyl 5-[(tert-butoxycarbonyl)[[1-(4-cyanobenzyl)-1H-imidazol-5-yl]methyl]amino]-3-(4-chlorophenyl)-4-ethynylthiophene-2-carboxylate, methyl N-([5-[(tert-butoxycarbonyl)[[1-(4-cyanobenzyl)-1H-imidazol-5-yl]methyl]amino]-3-(4-chlorophenyl)-4-ethynylthiophen-2-yl]carbonyl)-L-methioninate, and ethyl 5-[(tert-butoxycarbonyl)[[1-(4-nitrobenzyl)-1H-imidazol-4-yl]methyl]amino]-3-(4-chlorophenyl)-4-ethynylthiophene-2-carboxylate [Trypanosoma brucei]
Inhibitors (-): N-[[3-(4-chlorophenyl)-4-cyano-5-(propan-2-ylsulfanyl)thiophen-2-yl]carbonyl]-L-methionine [Homo sapiens, Trypanosoma brucei]; N-[[5-([[1-(4-cyanobenzyl)-1H-imidazol-5-yl]methyl]amino)-4-ethynyl-3-phenylthiophen-2-yl]carbonyl]-L-methionine [Homo sapiens, Trypanosoma brucei]
IC50: 0.00001 mM for 4-ethynyl-5-([[1-(4-nitrobenzyl)-1H-imidazol-5-yl]methyl]amino)-3-phenylthiophene-2-carboxylic acid (pH 7.5, 30°C) [Homo sapiens]; 0.000013 mM for ethyl 3-(4-chlorophenyl)-5-([[1-(4-cyanobenzyl)-1H-imidazol-4-yl]methyl][[1-(4-cyanobenzyl)-1H-imidazol-5-yl]methyl]amino)-4-ethynylthiophene-2-carboxylate (pH 7.5, 30°C) [Homo sapiens]; 0.000077 mM for N-[[3-(4-chlorophenyl)-4-cyano-5-(propan-2-ylsulfanyl)thiophen-2-yl]carbonyl]-L-methionine (pH 7.5, 30°C) [Homo sapiens]; 0.00012 mM for N-[[3-(4-chlorophenyl)-4-cyano-5-(propan-2-ylsulfanyl)thiophen-2-yl]carbonyl]-L-methionine (pH 7.5, 30°C) [Trypanosoma brucei]; 0.00013 mM for ethyl 5-([[1-(4-cyanobenzyl)-1H-imidazol-5-yl]methyl]amino)-4-ethynyl-3-phenylthiophene-2-carboxylate (pH 7.5, 30°C) [Homo sapiens]; 0.00015 mM for methyl N-[[5-([[1-(4-cyanobenzyl)-1H-imidazol-5-yl]methyl]amino)-4-ethynyl-3-phenylthiophen-2-yl]carbonyl]-L-methioninate (pH 7.5, 30°C) [Homo sapiens]; 0.00019 mM for ethyl 4-ethynyl-5-([[1-(4-nitrobenzyl)-1H-imidazol-5-yl]methyl]amino)-3-phenylthiophene-2-carboxylate (pH 7.5, 30°C) [Homo sapiens]; 0.00029 mM for ethyl 5-[(tert-butoxycarbonyl)[[1-(4-cyanobenzyl)-1H-imidazol-5-yl]methyl]amino]-3-(4-chlorophenyl)-4-ethynylthiophene-2-carboxylate (pH 7.5, 30°C) [Homo sapiens]; 0.00033 mM for ethyl 5-[(tert-butoxycarbonyl)[[1-(4-nitrobenzyl)-1H-imidazol-4-yl]methyl]amino]-3-(4-chlorophenyl)-4-ethynylthiophene-2-carboxylate (pH 7.5, 30°C) [Homo sapiens]; 0.00037 mM for 5-([[1-(4-cyanobenzyl)-1H-imidazol-5-yl]methyl]amino)-4-ethynyl-3-phenylthiophene-2-carboxylic acid (pH 7.5, 30°C) [Homo sapiens]; 0.00038 mM for 5-[(tert-butoxycarbonyl)[[1-(4-nitrobenzyl)-1H-imidazol-4-yl]methyl]amino]-3-(4-chlorophenyl)-4-ethynylthiophene-2-carboxylic acid (pH 7.5, 30°C) [Homo sapiens]; 0.00064 mM for 5-[(tert-butoxycarbonyl)[[1-(4-cyanobenzyl)-1H-imidazol-5-yl]methyl]amino]-3-(4-chlorophenyl)-4-ethynylthiophene-2-carboxylic acid (pH 7.5, 30°C) [Homo sapiens]; 0.00068 mM for methyl N-([5-[(tert-butoxycarbonyl)[[1-(4-cyanobenzyl)-1H-imidazol-5-yl]methyl]amino]-3-(4-chlorophenyl)-4-ethynylthiophen-2-yl]carbonyl)-L-methioninate (pH 7.5, 30°C) [Homo sapiens]; 0.00094 mM for 3-(4-chlorophenyl)-4-ethynyl-5-(2l5-triaz-1-en-2-yn-1-yl)thiophene-2-carboxylic acid (pH 7.5, 30°C) [Trypanosoma brucei]; 0.00097 mM for 3-(4-chlorophenyl)-5-([[1-(4-cyanobenzyl)-1H-imidazol-4-yl]methyl][[1-(4-cyanobenzyl)-1H-imidazol-5-yl]methyl]amino)-4-ethynylthiophene-2-carboxylic acid (pH 7.5, 30°C) [Homo sapiens]; 0.00098 mM for 5-[(tert-butoxycarbonyl)[[1-(4-nitrobenzyl)-1H-imidazol-5-yl]methyl]amino]-3-(4-chlorophenyl)-4-ethynylthiophene-2-carboxylic acid (pH 7.5, 30°C) [Homo sapiens]; 0.001 mM for ethyl 3-(4-chlorophenyl)-4-ethynyl-5-(2l5-triaz-1-en-2-yn-1-yl)thiophene-2-carboxylate (pH 7.5, 30°C) [Trypanosoma brucei]; 0.0012 mM for ethyl 3-(4-chlorophenyl)-4-ethynyl-5-(2l5-triaz-1-en-2-yn-1-yl)thiophene-2-carboxylate (pH 7.5, 30°C) [Homo sapiens]; 0.0012 mM for 3-(4-chlorophenyl)-4-ethynyl-5-(2l5-triaz-1-en-2-yn-1-yl)thiophene-2-carboxylic acid (pH 7.5, 30°C) [Homo sapiens]; 0.0017 mM for methyl N-[[3-(4-chlorophenyl)-4-ethynyl-5-(2l5-triaz-1-en-2-yn-1-yl)thiophen-2-yl]carbonyl]-L-methioninate (pH 7.5, 30°C) [Trypanosoma brucei]; 0.0021 mM for ethyl 5-[(tert-butoxycarbonyl)[[1-(4-nitrobenzyl)-1H-imidazol-5-yl]methyl]amino]-3-(4-chlorophenyl)-4-ethynylthiophene-2-carboxylate (pH 7.5, 30°C) [Homo sapiens]; 0.0036 mM for N-[[5-([[1-(4-cyanobenzyl)-1H-imidazol-5-yl]methyl]amino)-4-ethynyl-3-phenylthiophen-2-yl]carbonyl]-L-methionine (pH 7.5, 30°C) [Homo sapiens]; 0.0046 mM for methyl N-[[3-(4-chlorophenyl)-4-ethynyl-5-(2l5-triaz-1-en-2-yn-1-yl)thiophen-2-yl]carbonyl]-L-methioninate (pH 7.5, 30°C) [Homo sapiens]; 0.0051 mM for 4-[[4-([[4-(4-chlorophenyl)-3-ethynylthiophen-2-yl]amino]methyl)-1H-imidazol-1-yl]methyl]benzonitrile (pH 7.5, 30°C) [Homo sapiens]; 0.0074 mM for ethyl 4-ethynyl-5-([[1-(4-nitrobenzyl)-1H-imidazol-5-yl]methyl]amino)-3-phenylthiophene-2-carboxylate (pH 7.5, 30°C) [Trypanosoma brucei]
IC50: 0.01 mM for 4-ethynyl-5-([[1-(4-nitrobenzyl)-1H-imidazol-5-yl]methyl]amino)-3-phenylthiophene-2-carboxylic acid (pH 7.5, 30°C) [Trypanosoma brucei]; 0.011 mM for 3-(4-chlorophenyl)-4-cyano-5-(propan-2-ylsulfanyl)thiophene-2-carboxylic acid (pH 7.5, 30°C) [Trypanosoma brucei]; 0.013 mM for 3-(4-chlorophenyl)-4-ethynyl-5-[(1H-imidazol-4-ylacetyl)amino]thiophene-2-carboxylic acid (pH 7.5, 30°C) [Trypanosoma brucei]; 0.014 mM for ethyl 3-(4-chlorophenyl)-4-ethynyl-5-[(1H-imidazol-4-ylacetyl)amino]thiophene-2-carboxylate (pH 7.5, 30°C) [Trypanosoma brucei]; 0.015 mM for methyl N-[[5-([[1-(4-cyanobenzyl)-1H-imidazol-5-yl]methyl]amino)-4-ethynyl-3-phenylthiophen-2-yl]carbonyl]-L-methioninate (pH 7.5, 30°C) [Trypanosoma brucei]; 0.016 mM for 3-(4-chlorophenyl)-4-cyano-5-(propan-2-ylsulfanyl)thiophene-2-carboxylic acid (pH 7.5, 30°C) [Homo sapiens]; 0.018 mM for 5-([[1-(4-cyanobenzyl)-1H-imidazol-5-yl]methyl]amino)-4-ethynyl-3-phenylthiophene-2-carboxylic acid (pH 7.5, 30°C) [Trypanosoma brucei]; 0.021 mM for ethyl 3-(4-chlorophenyl)-4-cyano-5-(propan-2-ylsulfanyl)thiophene-2-carboxylate (pH 7.5, 30°C) [Homo sapiens]; 0.022 mM for 3-(4-chlorophenyl)-4-ethynyl-5-[(1H-imidazol-4-ylacetyl)amino]thiophene-2-carboxylic acid (pH 7.5, 30°C) [Homo sapiens]; 0.031 mM for ethyl 3-(4-chlorophenyl)-4-cyano-5-(propan-2-ylsulfanyl)thiophene-2-carboxylate (pH 7.5, 30°C) [Trypanosoma brucei]; 0.034 mM for ethyl 3-(4-chlorophenyl)-5-([[1-(4-cyanobenzyl)-1H-imidazol-4-yl]methyl]amino)-4-ethynylthiophene-2-carboxylate (pH 7.5, 30°C) [Homo sapiens]; 0.036 mM for 5-[(tert-butoxycarbonyl)[[1-(4-nitrobenzyl)-1H-imidazol-4-yl]methyl]amino]-3-(4-chlorophenyl)-4-ethynylthiophene-2-carboxylic acid (pH 7.5, 30°C) [Trypanosoma brucei]; 0.04 mM for N-[[5-([[1-(4-cyanobenzyl)-1H-imidazol-5-yl]methyl]amino)-4-ethynyl-3-phenylthiophen-2-yl]carbonyl]-L-methionine (pH 7.5, 30°C) [Trypanosoma brucei]; 0.055 mM for 5-[(tert-butoxycarbonyl)[[1-(4-cyanobenzyl)-1H-imidazol-5-yl]methyl]amino]-3-(4-chlorophenyl)-4-ethynylthiophene-2-carboxylic acid (pH 7.5, 30°C) [Trypanosoma brucei]; 0.064 mM for 3-(4-chlorophenyl)-5-([[1-(4-cyanobenzyl)-1H-imidazol-4-yl]methyl][[1-(4-cyanobenzyl)-1H-imidazol-5-yl]methyl]amino)-4-ethynylthiophene-2-carboxylic acid (pH 7.5, 30°C) [Trypanosoma brucei]; 0.1 mM for ethyl 3-(4-chlorophenyl)-4-ethynyl-5-[(1H-imidazol-4-ylacetyl)amino]thiophene-2-carboxylate (pH 7.5, 30°C) [Homo sapiens]
pH optimum: 7.5 (assay at) [Homo sapiens, Trypanosoma brucei]
Temperature optimum: 30 °C (assay at) [Homo sapiens, Trypanosoma brucei]
Names used: hFTase [Homo sapiens]; TbFTase [Trypanosoma brucei]

Soni, R.; Sharma, D.; Patel, S.; Sharma, B.; Bhatt, T.K. Structure-based binding between protein farnesyl transferase and PRL-PTP of malaria parasite: an interaction study of prenylation process in Plasmodium (2016), J. Biomol. Struct. Dyn., 34, 2667-2678.
Organisms: Plasmodium falciparum
Substrates and products: enzyme-substrate interaction study using synthetic peptides as substrates, modelling of the enzyme interaction with substrate protein tyrosine phosphatase, protein-protein docking and molecular dynamics simulation, overview
Function: physiological function (protein prenylation is a posttranslational modification critical for many cellular processes such as DNA replication, signaling, and trafficking. Protein farnesyltransferase recognizes the CAAX motif on the protein substrate)
Names used: PfPFT; protein farnesyl transferase

Bosc, D.; Mouray, E.; Grellier, P.; Cojean, S.; Loiseau, P.; Dubois, J. Introduction of methionine mimics on 3-arylthiophene: Influence on protein farnesyltransferase inhibition and on antiparasitic activity (2013), MedChemComm, 4, 1034-1041.
Organisms: Homo sapiens, Trypanosoma brucei
Natural substrates and products: (2E,6E)-farnesyl diphosphate + [protein]-L-cysteine -> S-(2E,6E)-farnesyl-[protein]-L-cysteine + diphosphate [Homo sapiens, Trypanosoma brucei]
Inhibitors (-): (2-[[3-(4-chlorophenyl)-4-cyano-5-(propan-2-ylsulfanyl)thiophen-2-yl]carbonyl]-1-[2-(methylsulfanyl)ethyl]hydrazinyl)acetic acid [Homo sapiens, Trypanosoma brucei]; (4S)-4-([[5-(butan-2-yl)-3-(4-chlorophenyl)-4-cyanothiophen-2-yl]carbonyl]amino)-5-tert-butoxy-5-oxopentanoic acid [Homo sapiens, Trypanosoma brucei]; 3-(4-chlorophenyl)-4-cyano-5-(propan-2-ylsulfanyl)-N-adamantylthiophene-2-carboxamide [Homo sapiens, Trypanosoma brucei]; 3-(4-chlorophenyl)-4-cyano-5-(propan-2-ylsulfanyl)thiophene-2-carboxylic acid [Homo sapiens, Trypanosoma brucei]; 3-(4-chlorophenyl)-4-cyano-N'-[2-(methylsulfanyl)ethyl]-5-(propan-2-ylsulfanyl)thiophene-2-carbohydrazide [Homo sapiens, Trypanosoma brucei]; 3-(4-chlorophenyl)-4-cyano-N-(naphthalen-1-yl)-5-(propan-2-ylsulfanyl)thiophene-2-carboxamide [Homo sapiens, Trypanosoma brucei]; 3-(4-chlorophenyl)-4-cyano-N-[2-(methylsulfanyl)ethyl]-5-(propan-2-ylsulfanyl)thiophene-2-carboxamide [Homo sapiens, Trypanosoma brucei]; 3-(biphenyl-3-yl)-4-cyano-5-(propan-2-ylsulfanyl)thiophene-2-carboxylic acid [Homo sapiens, Trypanosoma brucei]; 4-cyano-3-(3,4-dihydroxyphenyl)-5-(propan-2-ylsulfanyl)thiophene-2-carboxylic acid [Homo sapiens, Trypanosoma brucei]; 4-cyano-3-(dibenzo[b,d]furan-4-yl)-5-(propan-2-ylsulfanyl)thiophene-2-carboxylic acid [Homo sapiens, Trypanosoma brucei]; 4-cyano-5-(propan-2-ylsulfanyl)-3-(3,4,5-trihydroxyphenyl)thiophene-2-carboxylic acid [Homo sapiens, Trypanosoma brucei]; 5-(butan-2-yl)-3-(4-chlorophenyl)-4-cyanothiophene-2-carboxylic acid [Homo sapiens, Trypanosoma brucei]; ethyl (2-[[3-(4-chlorophenyl)-4-cyano-5-(propan-2-ylsulfanyl)thiophen-2-yl]carbonyl]-1-[2-(methylsulfanyl)ethyl]hydrazinyl)acetate [Homo sapiens, Trypanosoma brucei]; ethyl 3-(biphenyl-3-yl)-4-cyano-5-(propan-2-ylsulfanyl)thiophene-2-carboxylate [Homo sapiens, Trypanosoma brucei]; ethyl 4-cyano-3-(dibenzo[b,d]furan-4-yl)-5-(propan-2-ylsulfanyl)thiophene-2-carboxylate [Homo sapiens, Trypanosoma brucei]; ethyl N-(tert-butoxycarbonyl)-N-[2-(methylsulfanyl)ethyl]glycinate [Homo sapiens, Trypanosoma brucei]; ethyl N-(tert-butoxycarbonyl)glycinate [Homo sapiens, Trypanosoma brucei]; ethyl [[2-([[3-(4-chlorophenyl)-4-cyano-5-(propan-2-ylsulfanyl)thiophen-2-yl]carbonyl]amino)ethyl]sulfanyl]acetate [Homo sapiens, Trypanosoma brucei]; methyl N-[[3-(4-chlorophenyl)-4-cyano-5-(propan-2-ylsulfanyl)thiophen-2-yl]carbonothioyl]-D-methioninate [Homo sapiens, Trypanosoma brucei]; methyl N-[[3-(4-chlorophenyl)-4-cyano-5-(propan-2-ylsulfanyl)thiophen-2-yl]carbonyl]-D-methioninate [Homo sapiens, Trypanosoma brucei]; methyl N-[[3-(4-chlorophenyl)-4-cyano-5-(propan-2-ylsulfanyl)thiophen-2-yl]carbonyl]-L-isoleucyl-L-methioninate [Homo sapiens, Trypanosoma brucei]; methyl N-[[3-(biphenyl-3-yl)-4-cyano-5-(propan-2-ylsulfanyl)thiophen-2-yl]carbonyl]-L-methioninate [Homo sapiens, Trypanosoma brucei]; methyl N-[[4-cyano-3-(3,4-dihydroxyphenyl)-5-(propan-2-ylsulfanyl)thiophen-2-yl]carbonyl]-L-methioninate [Homo sapiens, Trypanosoma brucei]; methyl N-[[4-cyano-3-(dibenzo[b,d]furan-4-yl)-5-(propan-2-ylsulfanyl)thiophen-2-yl]carbonyl]-L-methioninate [Homo sapiens, Trypanosoma brucei]; methyl N-[[4-cyano-5-(propan-2-ylsulfanyl)-3-(3,4,5-trihydroxyphenyl)thiophen-2-yl]carbonyl]-L-methioninate [Homo sapiens, Trypanosoma brucei]; methyl N-[[5-(butan-2-yl)-3-(4-chlorophenyl)-4-cyanothiophen-2-yl]carbonyl]-L-methioninate [Homo sapiens, Trypanosoma brucei]; addition of a methionine residue at position 2 of 3-arylthiophenes greatly improves enzyme inhibition, antiparasitic effect of the compounds on proliferation of 4 protozoan parasites, i.e. Plasmodium falciparum, Trypanosoma brucei brucei, Trypanosoma cruzi and Leishmania donovani, overview. No inhibition by 3-(4-chlorophenyl)-4-cyano-5-(propan-2-ylsulfanyl)-N-(adamant-1-ylmethyl)thiophene-2-carboxamide, 3-(4-chlorophenyl)-4-cyano-N-(naphthalen-1-ylmethyl)-5-(propan-2-ylsulfanyl)thiophene-2-carboxamide, methyl N-[[3-(4-chlorophenyl)-4-cyano-5-(propan-2-ylsulfanyl)thiophen-2-yl]carbonyl]-N-methyl-D-methioninate, ethyl 3-(4-chlorophenyl)-4-cyano-5-(propan-2-ylsulfanyl)thiophene-2-carboxylate, and methyl N-[[3-(4-chlorophenyl)-4-cyano-5-(propan-2-ylsulfanyl)thiophen-2-yl]carbonyl]-L-methioninate [Homo sapiens, Trypanosoma brucei]
Inhibitors (-): N-[[3-(4-chlorophenyl)-4-cyano-5-(propan-2-ylsulfanyl)thiophen-2-yl]carbonothioyl]-D-methionine [Homo sapiens, Trypanosoma brucei]; N-[[3-(4-chlorophenyl)-4-cyano-5-(propan-2-ylsulfanyl)thiophen-2-yl]carbonyl]-D-methionine [Homo sapiens, Trypanosoma brucei]; N-[[3-(4-chlorophenyl)-4-cyano-5-(propan-2-ylsulfanyl)thiophen-2-yl]carbonyl]-L-isoleucyl-L-methionine [Homo sapiens, Trypanosoma brucei]; N-[[3-(4-chlorophenyl)-4-cyano-5-(propan-2-ylsulfanyl)thiophen-2-yl]carbonyl]-L-methionine [Homo sapiens, Trypanosoma brucei]; N-[[3-(4-chlorophenyl)-4-cyano-5-(propan-2-ylsulfanyl)thiophen-2-yl]carbonyl]-N-methyl-D-methionine [Homo sapiens, Trypanosoma brucei]; N-[[3-(biphenyl-3-yl)-4-cyano-5-(propan-2-ylsulfanyl)thiophen-2-yl]carbonyl]-L-methionine [Homo sapiens, Trypanosoma brucei]; N-[[4-cyano-3-(dibenzo[b,d]furan-4-yl)-5-(propan-2-ylsulfanyl)thiophen-2-yl]carbonyl]-L-methionine [Homo sapiens, Trypanosoma brucei]; N-[[4-cyano-5-(propan-2-ylsulfanyl)-3-(3,4,5-trihydroxyphenyl)thiophen-2-yl]carbonyl]-L-methionine [Homo sapiens, Trypanosoma brucei]; N2-[[3-(4-chlorophenyl)-4-cyano-5-(propan-2-ylsulfanyl)thiophen-2-yl]carbonyl]-L-glutamine [Homo sapiens, Trypanosoma brucei]; tert-butyl 2-[2-(methylsulfanyl)ethyl]hydrazinecarboxylate [Homo sapiens, Trypanosoma brucei]; [[2-([[3-(4-chlorophenyl)-4-cyano-5-(propan-2-ylsulfanyl)thiophen-2-yl]carbonyl]amino)ethyl]sulfanyl]acetic acid [Homo sapiens, Trypanosoma brucei]
IC50: 0.000042 mM for N-[[3-(biphenyl-3-yl)-4-cyano-5-(propan-2-ylsulfanyl)thiophen-2-yl]carbonyl]-L-methionine (pH and temperature not specified in the publication) [Homo sapiens, Trypanosoma brucei]; 0.000067 mM for N-[[3-(4-chlorophenyl)-4-cyano-5-(propan-2-ylsulfanyl)thiophen-2-yl]carbonyl]-L-methionine (pH and temperature not specified in the publication) [Homo sapiens]; 0.000076 mM for N2-[[3-(4-chlorophenyl)-4-cyano-5-(propan-2-ylsulfanyl)thiophen-2-yl]carbonyl]-L-glutamine (pH and temperature not specified in the publication) [Homo sapiens]; 0.000077 mM for N-[[3-(4-chlorophenyl)-4-cyano-5-(propan-2-ylsulfanyl)thiophen-2-yl]carbonyl]-L-methionine (pH and temperature not specified in the publication) [Homo sapiens]; 0.000079 mM for N-[[3-(4-chlorophenyl)-4-cyano-5-(propan-2-ylsulfanyl)thiophen-2-yl]carbonyl]-L-methionine (pH and temperature not specified in the publication) [Trypanosoma brucei]; 0.00012 mM for N-[[3-(4-chlorophenyl)-4-cyano-5-(propan-2-ylsulfanyl)thiophen-2-yl]carbonyl]-L-methionine (pH and temperature not specified in the publication) [Trypanosoma brucei]; 0.00014 mM for N-[[4-cyano-3-(dibenzo[b,d]furan-4-yl)-5-(propan-2-ylsulfanyl)thiophen-2-yl]carbonyl]-L-methionine (pH and temperature not specified in the publication) [Homo sapiens]; 0.00019 mM for N-[[4-cyano-3-(dibenzo[b,d]furan-4-yl)-5-(propan-2-ylsulfanyl)thiophen-2-yl]carbonyl]-L-methionine (pH and temperature not specified in the publication) [Trypanosoma brucei]; 0.00023 mM for N-[[3-(4-chlorophenyl)-4-cyano-5-(propan-2-ylsulfanyl)thiophen-2-yl]carbonothioyl]-D-methionine (pH and temperature not specified in the publication) [Trypanosoma brucei]; 0.00045 mM for N-[[3-(4-chlorophenyl)-4-cyano-5-(propan-2-ylsulfanyl)thiophen-2-yl]carbonyl]-D-methionine (pH and temperature not specified in the publication) [Homo sapiens]; 0.00046 mM for methyl N-[[3-(4-chlorophenyl)-4-cyano-5-(propan-2-ylsulfanyl)thiophen-2-yl]carbonothioyl]-D-methioninate (pH and temperature not specified in the publication) [Homo sapiens]; 0.00053 mM for (2-[[3-(4-chlorophenyl)-4-cyano-5-(propan-2-ylsulfanyl)thiophen-2-yl]carbonyl]-1-[2-(methylsulfanyl)ethyl]hydrazinyl)acetic acid (pH and temperature not specified in the publication) [Trypanosoma brucei]; 0.0012 mM for N2-[[3-(4-chlorophenyl)-4-cyano-5-(propan-2-ylsulfanyl)thiophen-2-yl]carbonyl]-L-glutamine (pH and temperature not specified in the publication) [Trypanosoma brucei]; 0.0014 mM for N-[[3-(4-chlorophenyl)-4-cyano-5-(propan-2-ylsulfanyl)thiophen-2-yl]carbonyl]-D-methionine (pH and temperature not specified in the publication) [Trypanosoma brucei]; 0.0017 mM for N-[[3-(4-chlorophenyl)-4-cyano-5-(propan-2-ylsulfanyl)thiophen-2-yl]carbonothioyl]-D-methionine (pH and temperature not specified in the publication) [Homo sapiens]; 0.0018 mM for N-[[3-(4-chlorophenyl)-4-cyano-5-(propan-2-ylsulfanyl)thiophen-2-yl]carbonyl]-N-methyl-D-methionine (pH and temperature not specified in the publication) [Homo sapiens]; 0.0019 mM for 3-(4-chlorophenyl)-4-cyano-N'-[2-(methylsulfanyl)ethyl]-5-(propan-2-ylsulfanyl)thiophene-2-carbohydrazide (pH and temperature not specified in the publication) [Homo sapiens, Trypanosoma brucei]; 0.0019 mM for N-[[3-(4-chlorophenyl)-4-cyano-5-(propan-2-ylsulfanyl)thiophen-2-yl]carbonyl]-L-isoleucyl-L-methionine (pH and temperature not specified in the publication) [Homo sapiens]; 0.0022 mM for N-[[3-(4-chlorophenyl)-4-cyano-5-(propan-2-ylsulfanyl)thiophen-2-yl]carbonyl]-L-isoleucyl-L-methionine (pH and temperature not specified in the publication) [Trypanosoma brucei]; 0.0028 mM for methyl N-[[3-(4-chlorophenyl)-4-cyano-5-(propan-2-ylsulfanyl)thiophen-2-yl]carbonyl]-D-methioninate (pH and temperature not specified in the publication) [Trypanosoma brucei]; 0.0033 mM for N-[[3-(4-chlorophenyl)-4-cyano-5-(propan-2-ylsulfanyl)thiophen-2-yl]carbonyl]-N-methyl-D-methionine (pH and temperature not specified in the publication) [Trypanosoma brucei]; 0.0036 mM for methyl N-[[4-cyano-5-(propan-2-ylsulfanyl)-3-(3,4,5-trihydroxyphenyl)thiophen-2-yl]carbonyl]-L-methioninate (pH and temperature not specified in the publication) [Trypanosoma brucei]